herbimycin
Bos taurus, Comparative Toxicogenomics Database, MeSH C020754

Interactions in context:
- herbimycin inhibits the reaction [Vanadates affects the transport of ALB protein] (PMID 12626337)
- herbimycin inhibits the reaction [3,3',4,5'-tetrahydroxystilbene results in increased expression of HMOX1 protein] (PMID 16243536)

Effects on cell and tissue processes:
- herbimycin results in decreased positive regulation of cell population proliferation, in Pulmonary Artery, Endothelial Cells, Cells, Cultured (PMID 11178103)
- herbimycin inhibits the reaction [Resveratrol results in increased regulation of cell shape], in Pulmonary Artery, Endothelial Cells, Cells, Cultured (PMID 11178103)
